MNXR100195: UDP-GlcNAc:dolichyl-phosphate N-acetylglucosaminephosphotransferase

Reaction: UDP-N-acetyl-alpha-D-glucosamine + Dolichol phosphate = UMP + PP-Dol(-a1)GlcNAc
Not balanced or not checked.
Compounds:
- UDP-N-acetyl-alpha-D-glucosamine (MNXM1104529; chebi:57705), C17H25N3O17P2, charge -2, SMILES CC(=O)N[C@H]1[C@@H](OP(=O)([O-])OP(=O)([O-])OC[C@H]2O[C@@H](N3C=CC(=O)NC3=O)[C@H](O)[C@@H]2O)O[C@H](CO)[C@@H](O)[C@@H]1O
- Dolichol phosphate (MNXM51499; hmdb:HMDB0006353), C15H29O4P, charge 0, SMILES CC(C)=CCC/C(C)=C/CCC(C)CCOP(=O)(O)O
- UMP (MNXM1104823; chebi:57865), C9H11N2O9P, charge -2, SMILES O=C1C=CN([C@@H]2O[C@H](COP(=O)([O-])[O-])[C@@H](O)[C@H]2O)C(=O)N1
- PP-Dol(-a1)GlcNAc (MNXM148443; biggM:doldpglcnac)

The same reaction in each source database:
- BiGG GLCNACPT (UDP-GlcNAc:dolichyl-phosphate N-acetylglucosaminephosphotransferase): UMP C9H11N2O9P + PP-Dol(-a1)GlcNAc = 2 H+ + UDP-N-acetyl-D-glucosamine + Dolichol phosphate C15H27O4P
